Guyton Model: pulmonary_O2_uptake (CellML model, repository biosimulations/biosimulations-physiome)

Publication: PMID 4334846

This CellML model has been validated. Due to the differences between procedural code (in this case C-code) and declarative languages (CellML), some aspects of the original model were not able to be encapsulated by the CellML model (such as the damping of variables). This may effect the transient behaviour of the model, however the steady-state behaviour would remain the same. The equations in this file and the steady-state output from the model conform to the results from the MODSIM program.
Arthur Guyton (1919-2003) was an American physiologist who became famous for his 1950s experiments in which he studied the physiology of cardiac output and its relationship with the peripheral circulation. The results of these experiments challenged the conventional wisdom that it was the heart itself that controlled cardiac output. Instead Guyton demonstrated that it was the need of the body tissues for oxygen which was the real regulator of cardiac output. The "Guyton Curves" describe the relationship between right atrial pressures and cardiac output, and they form a foundation for understanding the physiology of circulation.
The Guyton model of fluid, electrolyte, and circulatory regulation is an extensive mathematical model of human circulatory physiology, capable of simulating a variety of experimental conditions, and contains a number of linked subsystems relating to circulation and its neuroendocrine control.
This is a CellML translation of the Guyton model of the regulation of the circulatory system. The complete model consists of separate modules each of which characterise a separate physiological subsystems. The Circulation Dynamics is the primary system, to which other modules/blocks are connected. The other modules characterise the dynamics of the kidney, electrolytes and cell water, thirst and drinking, hormone regulation, autonomic regulation, cardiovascular system etc, and these feedback on the central circulation model. The CellML code in these modules is based on the C code from the programme C-MODSIM created by Dr Jean-Pierre Montani.
This particular CellML model describes the dynamics of oxygen uptake by the lungs, and also calculates the dynamics of the process of hemoglobin-oxygen binding in the blood.
There are several publications referring to the Guyton model. One of these papers is cited below:
Circulation: Overall Regulation, A.C. Guyton, T.G. Coleman, and H.J. Granger, 1972, Annual Review of Physiology , 34, 13-44. PubMed ID: 4334846

Component pulmonary_O2_uptake
  values: VPF = 0.0123238 litre, DOB = 163.508 mL per minute, QRO = 4.97838 L per minute, RMO = 56.8057 mL per minute, HM = 40.0381
Component total_O2_utilization
  O2UTIL = DOB + RMO
Component alveolar_ventilation
  ALVENT = O2UTIL * VNTSTM * 0.026667 * O2VTS2 * O2VAD2
Component alveolar_PO2
  PO2ALV = PO2AMB - O2UTIL / ALVENT / 0.761
Component respiratory_O2_diffusion_into_capillaries
  RSPDFC = PL2 / (VPTISS + VPF)
  O2DFS = (PO2ALV - PO2ART) * RSPDFC
Component O2_volume_of_arterial_blood
  values: OVA = 204.497 mL per L
  DOVA = (O2DFS - O2UTIL) / (QRO * 1)
  d(OVA)/dtime = DOVA
Component arterial_PO2
  OSA = OVA / HM / 5.25
  PO2ART = {114 + (OSA - 1) * 6667 if OSA > 1; 74 + (OSA - 0.936) * 625 if OSA > 0.936 and OSA <= 1; 46 + (OSA - 0.8) * 205.882 if OSA > 0.8 and OSA <= 0.936; otherwise OSA * 57.5}
Component acute_chemoreceptor_adaptation_of_alveolar_ventilation
  O2VTST1 = (PO2ART - 67) / 30
  O2VTST = {1 if O2VTST1 > 1; 0.6 if O2VTST1 < 0.6; otherwise O2VTST1}
  O2VTS2 = 1 / O2VTST
Component progressive_chemoreceptor_adaptation_of_alveolar_ventilation
  values: O2VAD1 = 2.368e-07
  DO2VAD = ((O2VTS2 - 1) * 3 - O2VAD1) * 0.0005
  d(O2VAD1)/dtime = DO2VAD
  O2VAD2 = O2VAD1 + 1
Component parameter_values
  values: PO2AMB = 150 mmHg, PL2 = 1.8 L mL per minute per mmHg, VPTISS = 0.0175 litre, VNTSTM = 1